Caption: Biosynthetic pathway of the alkaloids in Alangium lamarckii.
Paper: The Enzymology of Organic Transformations: A Survey of Name Reactions in Biological Systems**. Chia-I Lin, et al. Angew Chem Int Ed Engl. ;56(13):3446-3489. PMC5477795, F20
Pathway figure: Biosynthetic pathway of the alkaloids in Alangium lamarckii
